Hypomethylating Agent-Based Combination Therapies to Treat Post-Hematopoietic Stem Cell Transplant Relapse of Acute Myeloid Leukemia
Hypomethylating Agent-Based Combination Therapies to Treat Post-Hematopoietic Stem Cell Transplant Relapse of Acute Myeloid Leukemia. Giulia Ciotti, et al. Front Oncol. 2021;11:810387. PMC8770807, F1

Rationale for HMA-based combination strategies in acute myeloid leukemia relapsing after allogeneic HSCT. HMAs sensitize blasts to the T cell-mediated immune response by upregulation of IFN-pathway genes, increased expression of MHC-1, and ERV. The expansion of FOXP3 + T regs mediated by HMAs facilitates GVL preserving from GVHD. HMAs also upregulate antigen-presenting cells, such as dendritic cells (not pictured). Promoting the modulatory activity of Tregs, AZA greatly reduces the risk of severe GVHD and emphasizes GVL; BCL-2 inhibitors restore mitochondrial apoptotic pathways and sensitize AML cells to HMAs. AZA may, also, synergize to activate BAX pro-apoptotic gene and reduce levels of MCL-1. Sorafenib inhibits FLT3-ITD and the mitogen-activated protein kinase pathway. It also increases cell-mediated immune response enhancing IL-15 production and INFγ-pathway synergizing with allogeneic effective T cells. Lenalidomide increases the activity of T-effectors and the production of pro-inflammatory cytokines; HMAs can reverse the hypermethylation of DNA induced by IDH-mutated clones and synergize with the inhibitory activity of IDHi. HMAs and IDHi, also, synergistically inhibit MAPK/ERK signaling; HDAC inhibitors, especially panobinostat, contribute to the epigenetic modulation and can reinduce the expression of TNF receptors on T-regs favoring control over GVHD and an increase in GVL activity. HMAs increase the expression of PD-1 and PD-L1 representing a possible mechanism of resistance to HMAs. PD-1 inhibition can enhance response to DLI and allogeneic effective T cell and consequent T cell-mediated tumor lysis. HMAs increase CD33 expression with consequently increased uptake of GO by AML cells. It also increases the expression of Syk and SHP1, which contribute to GO-mediated cytotoxicity by inhibiting cell growth. HMAs (mostly AZA) decrease P-glycoprotein expression, which contributes to GO resistance (not pictured). HMAs, hypomethylating agents; IDHi, isocitrate dehydrogenase inhibitors; HDACi, histone deacetylase inhibitors; GO, gemtuzumab ozogamicin; TKI, tyrosine kinase inhibitors; AZA-CTP, azacytidine-cytosine triphosphate; ICI, immune checkpoint inhibitors; DLI, donor lymphocyte infusion; GVL, graft versus leukemia; GVHD, graft-versus-host disease; AZA-dCTP, azacytidine-deoxy cytosine triphosphate; GpC, GpC island; DNMT1, DNA-methyl-transferase 1; HDAC, histone deacetylase; SYK, spleen-associated tyrosine kinase; SHP-1, Src homology region 2 domain-containing phosphatase-1; MAPK, mitogen-activated protein kinase; BCL-2, B-cell leukemia/lymphoma-2; IDH, isocitrate dehydrogenase; FLT3, FMS-like tyrosine kinase 3; MCL-1, myeloid cell leukemia-1; PD1, programmed cell death protein 1; PD-L1, programmed death-ligand 1; T-regs, regulatory T cells; ERV, endogenous retrovirus; MHC-1, major histocompatibility complex, class I.

Automatic matches of the figure's words to Homo sapiens gene names (unchecked): SYK, FLT3, IFNG, FOXP3
